Pathway figure: Graphs associated with case studies
Paper: Structurally robust biological networks. Franco Blanchini, et al. BMC Syst Biol. 2011;5:74-74. PMC3125314, F3

Caption: Graphs associated with case studies. A. The graph associated with the L-arabinose network, external inputs are represented as orange nodes. B. The graph associated with the cAMP pathway. C. The graph associated with the lac Operon network. D. The graph associated with the MAPK signaling pathway.
